Text mining of the figure suggests these Homo sapiens genes: AGL, CD44, TLR2, TIRAP, MYD88, TLR4, LRP5, APC, CTNNB1, TNF, BCL2, MMP13, MMP9, RYK, ROR2, RHO

Caption: Mechanistic insights of streptococcal co-aggregation in oral cancer progression (a) depicts colonization and multispecies biofilm formation by oral streptococcal species. Primary streptococcal colonizers bind to the dental substratum and create an Extracellular Polymeric Substance (EPS) matrix, establishing microcolonies and a protective ‘bio-bubble’. These formations facilitate co-aggregation with secondary colonizers, creating a multi-species biofilm that develops into dental plaque. (b) This panel illustrates how interactions between pathogenic bacteria within the biofilm trigger pro-oncogenic host signaling pathways: i) Initial interaction occurs between Streptococcus sp. and pathogenic bacteria such as F. nucleatum and P. gingivalis through receptor-mediated co-adhesion and co-aggregation (e.g., SpaP-RadD, AgI/II-Mfa1). ii) These interactions, along with general microbial Pathogen-Associated Molecular Patterns (PAMPs), activate host pattern recognition receptors such as Toll-like receptors (TLR2/4) and cell surface markers such as CD44. iii) TLR activation initiates downstream signaling cascades, including the MAPK and the NF-κB pathway, which drive the expression of genes involved in inflammation, cell survival, proliferation, and migration. iv) Additionally, bacterial PAMPs can als modulate host Wnt signaling. The canonical Wnt pathway leads to the inhibition of the β-catenin destruction complex. This results in β-catenin accumulation, nuclear translocation, and activation of Tcf/Lef transcription factors, promoting expression of oncogenic targets such as Cyclin D1 and c-Myc. Non-canonical Wnt signaling can also be activated, influencing cell polarity and migration. Created using BioRender
Paper: Streptococcus spp. in oral cancer: host-microbe interactions, mechanistic insights, and diagnostic implications. Srikrishna Kedlaya Herga, et al. Front Cell Infect Microbiol. 2025 Nov 24;15(NA). PMC12682757, F3
Pathway figure: Mechanistic insights of streptococcal co-aggregation in oral cancer progression (a) depicts colonization and multispecies biofilm formation by oral streptococcal species
